# Broizine (JAN)
KEGG drug D09838
Also called: Tagorizine

Properties
Formula: C30H36N4O
Exact mass: 468.2889
Mol weight: 468.633

Efficacy
Antihistaminic, Vasodilator

Targets
HRH1

Pathways of the targets
Neuroactive ligand-receptor interaction (hsa04080)
Inflammatory mediator regulation of TRP channels (hsa04750)

Classification
Target-based classification of drugs > G Protein-coupled receptors > Rhodopsin family > Histamine > HRH1

Cross-references
PubChem: 124490577
